Organism: Homo sapiens
Category: Metabolic

Proteins
DNA damage-binding protein 1 (DDB1, Q16531)

Compounds and other labels in the diagram
1-Methylhistidine

Pathway: RNAi (PW064732)